C4-dicarboxylic acid cycle, phosphoenolpyruvate carboxykinase type
KEGG module M00170
Class: Pathway modules > Energy metabolism > Carbon fixation

## Reaction steps
(1) Phosphoenolpyruvate => Oxaloacetate. Orthophosphate + Oxaloacetate <=> H2O + Phosphoenolpyruvate + CO2 (R00345, EC 4.1.1.31); catalysed by phosphoenolpyruvate carboxylase (ppc, K01595). Genes: Arabidopsis PPC1, PPC4, PPC2, PPC3; E. coli ppc.
(2) Oxaloacetate => L-Aspartate. L-Aspartate + 2-Oxoglutarate <=> Oxaloacetate + L-Glutamate (R00355, EC 2.6.1.1); catalysed by aspartate aminotransferase, cytoplasmic (GOT1, AAT2, K14454), aspartate aminotransferase, mitochondrial (GOT2, K14455). Genes: human GOT1L1, GOT1, GOT2; budding yeast AAT2, AAT1; Arabidopsis ASP4, ASP3, ASP2, ASP1.
(3) L-Aspartate => Oxaloacetate. L-Aspartate + 2-Oxoglutarate <=> Oxaloacetate + L-Glutamate (R00355, EC 2.6.1.1); catalysed by aspartate aminotransferase, cytoplasmic (GOT1, AAT2, K14454), aspartate aminotransferase, mitochondrial (GOT2, K14455). Genes: human GOT1L1, GOT1, GOT2; budding yeast AAT2, AAT1; Arabidopsis ASP4, ASP3, ASP2, ASP1.
(4) Oxaloacetate => Phosphoenolpyruvate. ATP + Oxaloacetate <=> ADP + Phosphoenolpyruvate + CO2 (R00341, EC 4.1.1.49); catalysed by phosphoenolpyruvate carboxykinase (ATP) (pckA, K01610). Genes: budding yeast PCK1; Arabidopsis PCK1, PCK2; E. coli pck.

## Required orthologs, block by block
(1) phosphoenolpyruvate carboxylase (ppc, K01595)
(2) aspartate aminotransferase, cytoplasmic (GOT1, AAT2, K14454)
(3) aspartate aminotransferase, mitochondrial (GOT2, K14455)
(4) phosphoenolpyruvate carboxykinase (ATP) (pckA, K01610)

## Logical definition
K01595 K14454 K14455 K01610

## Pathways
* Carbon fixation in photosynthetic organisms (map00710)
* Metabolic pathways (map01100)
* Microbial metabolism in diverse environments (map01120)
* Carbon metabolism (map01200)
